Tumor inhibitory role of GSK 3B
Glycogen synthase kinase 3β in tumorigenesis and oncotherapy. Rui He, et al. Oncol Rep. 2020 Dec;44(6):2373-2385. PMC7610307, F4

Tumor inhibitory role of GSK 3β. LY294002, adiponectin and PTEN suppress GSK 3β-participated β-catenin degradation and cell cycle arrest by inhibiting the PI3K/Akt pathway in prostate tumor and breast cancer. The deletion of MIF attenuates Akt-dependent GSK 3β phosphorylation and restores tumor suppressor activity of GSK 3β in esophageal squamous cell carcinoma. Additionally, GSK 3β phosphorylates various tumor factors, facilitates their degradation, and prevents them from entering the nucleus. GSK 3β, glycogen synthase kinase 3β; PTEN, phosphatase and tension homolog deleted on chromosome 10; AR, androgen receptor; CCND1, cyclin D1 gene; FAK, focal adhesion kinase; MMPs, matrix metalloproteinases; AP-1, activating protein-1.

Candidate Homo sapiens genes, from OCR of the figure and alias matching: MIF, PTEN, GSK3B, CCND1, CDH1, CTNNB1, AR
